PCK1: innate immunity interactions
Curated in InnateDB. Organism: Homo sapiens.

- APP interacts with PCK1 (physical association). protein array, PMID 21832049
- HNF4A interacts with PCK1 (physical association; PCK1 dna). chromatin immunoprecipitation assays, hepatocyte, liver, PMID 14988562
- IKBKG interacts with PCK1 (physical association). protein array, PMID 20098747